One subsystem of Recon3D, a genome-scale metabolic model of Homo sapiens, version 3.01: 3 reactions.

1. Formation of Triglycerides in Adipocytes
   2 H2O + Palmitoyl Coenzyme A (N-C16:0 Coenzyme A) + 2 Linoleic Coenzyme A + Stearoyl Coenzyme A (N-C18:0 Coenzyme A) + 2 Octadecenoyl Coenzyme A (N-C18:1 Coenzyme A) + 2 Glycerol 3-Phosphate => 2 Orthophosphate + 6 CoA + 2 Triglyceride  (cytosol)
   Evidence: PMID 6650449, 8685239, 16446749
   Note: formation of triglycrides from fatty acids and its storage in adipocytes depends highly on the fatty acid intake. However, C18:2 has been shown to be highly correlated with adipocity, whereas other omega 3- fatty acids like C20:5 and C22:6 have protective effects.

2. Formation of Triglycerides in Adipocytes, Nonessential Fas
   2 H2O + Palmitoyl Coenzyme A (N-C16:0 Coenzyme A) + Palmitoleyl Coenzyme A + Myristoyl Coenzyme A + Stearoyl Coenzyme A (N-C18:0 Coenzyme A) + 2 Octadecenoyl Coenzyme A (N-C18:1 Coenzyme A) + 2 Glycerol 3-Phosphate => 2 Orthophosphate + 6 CoA + 2 Triglyceride  (cytosol)
   Evidence: PMID 6650449, 8685239, 16446749
   Note: formation of triglycerides from fatty acids and its storage in adipocytes depends highly on the fatty acid intake.This FA production objective function uses only nonessential FAs: C14:0, C16:0, C16:1, C18:0, C18:1

3. Formation of Triglycerides in Adipocytes, Essential Fas
   2 H2O + Arachidonoyl Coenzyme A + Alpha-Linolenoyl Coenzyme A + Eicosa-5,8,11,14,17-All-Cis-Pentaenoyl Coenzyme A + Linoleic Coenzyme A + Cervonyl Coenzyme A + 2 Glycerol 3-Phosphate => 2 Orthophosphate + 6 CoA + 2 Triglyceride  (cytosol)
   Evidence: PMID 6650449, 8685239, 16446749
   Note: formation of triglycerides from fatty acids and its storage in adipocytes depends highly on the fatty acid intake.This FA production objective function uses only essential FAs and omega-3/6-FAs: C18:2, C18:3, C20:4, C20:5, C22:6

Subsystem: Triglycerides formation